iCN900: Biomass and maintenance functions
Organism: Clostridioides difficile 630
2 reactions.

1. ATP maintenance requirement (ATPM), EC 3.6.1.5, 3.6.3.34, 3.6.3.20, 3.6.3.53, 3.6.3.8, 3.6.3.32, 3.6.4.12, 3.6.3.48, 3.6.3.40, 3.6.3.9, 3.6.3.23, 3.6.3.22, 3.6.3.54, 3.6.3.1, 3.6.1.8, 3.6.3.29, 3.6.3.17, 3.6.3.50, 3.6.3.39, 3.6.3.19, 3.6.3.4, 3.6.3.35, 3.6.3.16, 3.6.4.4, 3.6.3.37, 3.6.4.8, 3.6.3.31, 3.6.3.6, 3.6.4.5, 3.6.3.52, 3.6.3.2, 3.6.3.14, 3.6.3.51, 3.6.3.25, 3.6.3.38, 3.6.3.33, 3.6.3.43, 3.6.4.10, 3.6.4.13, 3.6.3.3, 3.6.3.10, 3.6.3.24, 3.6.3.44, 3.6.3.15, 3.6.3.5, 3.6.1.3, 3.6.1.15, 3.6.4.2, 3.6.4.3, 3.6.3.42, 3.6.3.11, 3.6.3.28, 3.6.3.30, 3.6.4.1, 3.6.4.11, 3.6.3.47, 3.6.4.6, 3.6.3.36, 3.6.3.21, 3.6.3.12, 3.6.3.18, 3.6.3.26, 3.6.3.27, 3.6.3.7, 3.6.4.9, 3.6.4.7, 3.6.3.46, 3.6.3.41, 3.6.3.49
   ATP + H2O -> ADP + H+ + Phosphate  (cytosol)

2. BIOMASS__5
   Cell wall + Deoxyribonucleic acid + Lipid + Protein + Ribonucleic acid + Solute Pools + ATP + H2O -> ADP + Biomass: total + Phosphate  (cytosol)